Relations of Homo sapiens INPPL1 in PANTHER, through Pathway Commons
The pairs below are inferred automatically from reactions and complexes. Any citations are for those, not for the pair itself.

INPPL1 catalyses a step that follows the step catalysed by GNB1 [PMID 1374684, 1381348, 1652056, 2466336, 2833705, 7543144 and 164 more]; GNB2 [PMID 1374684, 1381348, 2466336, 2833705, 7543144, 7624799 and 125 more]; GNB3 [PMID 1374684, 1381348, 2466336, 2833705, 7543144, 7624799 and 125 more]; GNB4 [PMID 1374684, 1381348, 2466336, 2833705, 7543144, 7624799 and 125 more]; GNB5 [PMID 1374684, 1381348, 2466336, 2833705, 7543144, 7624799 and 125 more]; GNGT1 [PMID 1374684, 1381348, 2466336, 2833705, 7543144, 7624799 and 125 more]; GNGT2 [PMID 1374684, 1381348, 2466336, 2833705, 7543144, 7624799 and 125 more]; INSR; IRS1 [PMID 1374684, 1381348, 2466336, 2833705, 7543144, 7624799 and 125 more]; PDPK1; PIK3CA [PMID 1374684, 1381348, 1652056, 2174051, 2466336, 2833705 and 171 more]; PIK3CB [PMID 1374684, 1381348, 1652056, 2174051, 2466336, 2833705 and 171 more]; PIK3R1 [PMID 1372019, 1374684, 1381348, 1652056, 2174051, 2466336 and 176 more]; PIK3R2 [PMID 1374684, 1381348, 2174051, 2466336, 2833705, 7543144 and 131 more]; PIK3R3 [PMID 1374684, 1381348, 2174051, 2466336, 2833705, 7543144 and 133 more]; PIK3R5 [PMID 1374684, 1381348, 2174051, 2466336, 2833705, 7543144 and 131 more].